References for The Zip8 Regulator 2 (Zip8R2) Family (TC 8.A.207)

Tan, H.W., Y.M. Xu, Z.L. Liang, N.L. Cai, Y.Y. Wu, and A.T.Y. Lau. (2022). Single-gene knockout-coupled omics analysis identifies C9orf85 and CXorf38 as two uncharacterized human proteins associated with ZIP8 malfunction. Front Mol Biosci 9: 991308.